MNXR176105: RNA uridine methyltransferase A

Reaction: S-adenosyl-L-homocysteine (MNXM1102167) + H(+) (MNXM1) + 23S-rRNA-5-methyluracil1939 (MNXM728424) = S-adenosyl-L-methionine (MNXM1363767) + a uracil1939 in 23S rRNA (MNXM14413)
Mass and charge balanced.
EC numbers: 2.1.1.190 (23S rRNA (uracil(1939)-C(5))-methyltransferase)

The same reaction in each source database:
- ModelSEED rxn21983 (RNA uridine methyltransferase A; 23S rRNA (uracil1939-C5)-methyltransferase; RXN-11601.c; RumA; S-adenosyl-L-methionine:23S rRNA (uracil1939-C5)-methyltransferase; YgcA): S-Adenosyl-L-methionine + 23S-rRNA-uracil-1939 = S-Adenosyl-homocysteine + H+ + 23S-rRNA-5-methyluracil1939
